Pathway figure: Mechanisms of bioactive materials and cytokines in regulating inflammation and maintaining pulp equilibrium through various signaling pathways involving the nucleus [70,71,72,73,74,75,76,77,78]
Paper: Bioactive Materials in Vital Pulp Therapy: Promoting Dental Pulp Repair Through Inflammation Modulation. Liang Qiao, et al. Biomolecules. 2025 Feb;15(2). PMC11853510, F2
Automatic matches of the figure's words to Homo sapiens gene names (unchecked): TH, TRADD, TRA, APC, PDK1, IL4

Caption: Schematic diagram of the mechanisms of bioactive materials and cytokines in regulating inflammation and maintaining pulp equilibrium through various signaling pathways involving the nucleus [70,71,72,73,74,75,76,77,78]. The illustration shows how signaling pathways control gene expression through transcription factors, affecting inflammation, cell growth, death, and matrix formation in endodontitis. (A) The Notch signaling pathway can be activated by MTA, IL-1β, and IL-6. The Notch receptor binds to ligands (e.g., Delta and Jagged) and releases Notch intracellular structural domains (NICDs) in the cytoplasm via ADAM/TACE-mediated ligand shearing. The NICDs then bind to transcription complexes in the nucleus, thereby regulating gene expression. The Notch signaling pathway regulates the inflammatory response, influences multiple pathway interactions, and modulates cell differentiation and apoptosis. (B) MAPK signaling pathway can be activated by Biodentine, MTA, iRoot BP Plus, Zn, Mg, Ag, complement C3a, C5a fragments, and various cytokines. Activation of the pathway is initiated by MAP3K, MAP2K, and MAPK family members (e.g., ERK1/2, JNK1/2/3, p38) via progressive signaling by kinases such as leucine-zipper and sterile-α motif kinase (LZK), Apoptosis Signal Regulating Kinase 1 (ASK1), Transforming Growth Factor-β-Activated Kinase 1-v-raf murine sarcoma viral oncogene homolog B (TAK1-B-Raf), and others. The MAPK pathway promotes inflammatory processes, modulates extracellular matrix formation, regulates angiogenesis, and controls apoptosis. (C) The NF-κB signaling pathway can be activated by MTA, Zn, IL-1β, and IL-6. Upon activation, IκB is degraded, releasing NF-κB subunits (e.g., p65/p50), which promote the transcription of target genes upon transfer to the nucleus. This pathway exerts robust pro-inflammatory effects, regulates extracellular matrix formation and angiogenesis, mediates cell proliferation and necrosis, and modulates the immune response. (D) The WNT signaling pathway can be activated by MTA, Li, Zn, and IL-1β. WNT proteins bind to Frizzled and LRP receptors, inhibiting glycogen synthase kinase-3β (GSK-3β) activity and preventing the degradation of β-catenin, which accumulates and translocates to the nucleus. WNT regulates inflammatory responses, promotes angiogenesis, and modulates cell proliferation and differentiation. (E) The PI3K/AKT signaling pathway can be activated by MTA, Biodentine, iRoot BP Plus, Sr, and IL-6. Upon triggering, PI3K activates and generates PIP3, which, in turn, activates downstream AKT and mTOR signaling molecules. The PI3K/AKT pathway plays a role in anti-inflammatory processes by regulating apoptosis and proliferation and also promotes angiogenesis, cellular proliferation, and differentiation through interactions with other pathways
